Pathway: selenocysteinyl-tRNA(Sec) biosynthesis
Organism: Moorella thermoacetica (strain ATCC 39073 / JCM 9320)

Class: Aminoacyl-tRNA biosynthesis

Sub-pathway: L-seryl-tRNA(Sec) from L-serine and tRNA(Sec)
Step 1 of 1: Serine--tRNA ligase, gene serS (Moth_0021), UniProt Q2RMH8, EC 6.1.1.11
  tRNA(Ser) + L-serine + ATP = L-seryl-tRNA(Ser) + AMP + diphosphate + H(+) [RHEA:12292]
  tRNA(Sec) + L-serine + ATP = L-seryl-tRNA(Sec) + AMP + diphosphate + H(+) [RHEA:42580]
  Location: Cytoplasm
  Evidence for the pathway: by sequence model

Sub-pathway: selenocysteinyl-tRNA(Sec) from L-seryl-tRNA(Sec) (bacterial route)
Step 1 of 1: L-seryl-tRNA(Sec) selenium transferase, gene selA (Moth_2504), UniProt Q2RFK3, EC 2.9.1.1
  L-seryl-tRNA(Sec) + selenophosphate + H(+) = L-selenocysteinyl-tRNA(Sec) + phosphate [RHEA:22728]
  Cofactors: pyridoxal 5'-phosphate
  Location: Cytoplasm
  Function: Converts seryl-tRNA(Sec) to selenocysteinyl-tRNA(Sec) required for selenoprotein biosynthesis.
  Evidence for the pathway: by sequence model
